Brannmark2010_InsulinSignalling_Mifamodel (BioModels BIOMD0000000343)

Organism: Homo sapiens
Publication: PMID 20421297
Annotated as: GO:0008286, GO:0038016

This model is from the article:
Mass and information feedbacks through receptor endocytosis govern insulin signaling as revealed using a parameter-free modeling framework.
Brannmark C, Palmer R, Glad ST, Cedersund G, Stralfors P. J Biol Chem.2010 Jun 25;285(26):20171-9. 20421297,
Abstract:
Insulin and other hormones control target cells through a network of signal-mediating molecules. Such networks are extremely complex due to multiple feedback loops in combination with redundancy, shared signal mediators, and cross-talk between signal pathways. We present a novel framework that integrates experimental work and mathematical modeling to quantitatively characterize the role and relation between co-existing submechanisms in complex signaling networks. The approach is independent of knowing or uniquely estimating model parameters because it only relies on (i) rejections and (ii) core predictions (uniquely identified properties in unidentifiable models). The power of our approach is demonstrated through numerous iterations between experiments, model-based data analyses, and theoretical predictions to characterize the relative role of co-existing feedbacks governing insulin signaling. We examined phosphorylation of the insulin receptor and insulin receptor substrate-1 and endocytosis of the receptor in response to various different experimental perturbations in primary human adipocytes. The analysis revealed that receptor endocytosis is necessary for two identified feedback mechanisms involving mass and information transfer, respectively. Experimental findings indicate that interfering with the feedback may substantially increase overall signaling strength, suggesting novel therapeutic targets for insulin resistance and type 2 diabetes. Because the central observations are present in other signaling networks, our results may indicate a general mechanism in hormonal control.

Compartments: compartemnt 1 (size 1)

Species
- IR: initial 10; fixed; UniProt P06213 INSR
- IRins: initial 0; fixed; UniProt P06213 INSR; UniProt P01308 INS
- IRp: initial 0; fixed; UniProt P06213 INSR; KEGG C00562
- IRip: initial 0; fixed; UniProt P06213 INSR; KEGG C00562
- IRi: initial 0; fixed; UniProt P06213 INSR
- IRS: initial 10; fixed; UniProt P35568 IRS1
- IRSip: initial 0; fixed; UniProt P35568 IRS1; KEGG C00562
- X: initial 10; fixed; CHEBI:36080; FMA:74531
- Xp: initial 0; fixed; CHEBI:36080; FMA:74531
- V1a: initial 389.413; fixed
- V1b: initial 0; fixed
- V1c: initial 0; fixed
- V1d: initial 0; fixed
- V1e: initial 0; fixed
- V1g: initial 0; fixed
- v1r: symbol V1r; initial 0; fixed
- V2: initial 0; fixed
- Vm2: initial 0; fixed
- V3: initial 0; fixed
- Vm3: initial 0; fixed
- simXp: symbol simXP; initial 0; fixed
- intamount: initial 0; fixed
- measIRp: initial 1
- measdoublestep: initial 0; fixed
- measanna: initial 0; fixed
- measdosR: initial 0; fixed

Rules and equations
- measanna = kyanna * IRSip
- measdosR = kyDosR * IRSip
- measdoublestep = ky2 * IRSip
- V1a = k1a * ins * IR + k1abasic * IR
- V1b = k1b * IRins
- V1c = k1c * IRins
- V1d = k1d * IRp
- V1e = IRip * (k1e + k1f * Xp / (1 + Xp))
- V1g = k1g * IRp
- V1r = k1r * IRi
- V2 = k21 * (IRp + k22 * IRip) * IRS
- Vm2 = km2 * IRSip
- V3 = k3 * X * IRSip
- Vm3 = km3 * Xp
- simXP = Xp
- intamount = (IRi + IRip) / 10
- d(IR)/dt = -V1a + V1b + V1r + V1g
- d(IRins)/dt = V1a - V1b - V1c
- d(IRp)/dt = V1c - V1d - V1g
- d(IRip)/dt = V1d - V1e
- d(IRi)/dt = V1e - V1r
- d(IRS)/dt = -V2 + Vm2
- d(IRSip)/dt = V2 - Vm2
- d(X)/dt = -V3 + Vm3
- d(Xp)/dt = V3 - Vm3

Parameters
k1a = 0.389288; k1abasic = 0.0124527; k1b = 0.0200022; k1e = 4.38334e-05; k1f = 20.0726; k1g = 286.699; k1r = 3.63278; k21 = 1.67225; k22 = 0.0363816; km2 = 32.5942; k3 = 1.62866; km3 = 0.113107
ky1 = 152.963; ky2 = 8936.22; kyanna = 16760.1; kyDosR = 13740.4; ins = 100; k1c = 0.363517; k1d = 1580.68